Organism: Mus musculus

Ligands in cell-cell communication lists:
a: listed by Baccin 2020, CellTalkDB, ConnectomeDB2025, LIANA mouse consensus, NicheNet v1, Skelly 2018; other ligand; curators' verdict: not expressed; PMID 11137996
Agrp (Agouti-related protein): listed by OmniPath ligrecextra
Asip (Agouti-signaling protein): listed by OmniPath ligrecextra; stimulation; PMID 11137996
Gstp2 (Glutathione S-transferase P 2): listed by NicheNet v1; predicted
Pard3 (Partitioning defective 3 homolog): listed by Cain 2020

Receptor: Atrn
Protein name: Attractin